Pathway figure: BCR pathway activation
Paper: Novel Indications for Bruton’s Tyrosine Kinase Inhibitors, beyond Hematological Malignancies. Robert Campbell, et al. J Clin Med. 2018 Apr;7(4):62. PMC5920436, AF1
Possible Homo sapiens genes, matched automatically to the figure's text: BCR, CD79A, LYN, BTK, SYK, MTOR

Caption: Simplified diagram of effects of BCR pathway activation. BCR activation leads to BTK plasma membrane translocation and phosphorylation by members of the Src kinases (e.g., LYN, SYK). Induction of BTK triggers activation of phospholipase C and calcium mobilization. This leads to downstream events such as proliferation and differentiation mediated through multiple transcriptions factors (NF-κB, NF-AT) and survival signaling cascades (RAS/RAF/MEK/ERK and PI3K/AKT/mTOR). Ibrutinib binds to BTK to inhibit BTK signaling.
